MNXR159558: reaction in the MetaNetX namespace

Reaction: 1,2-ditetradecanoyl-sn-glycerol 3-phosphate + CoA = Myristoyl-CoA + 1-tetradecanoyl-sn-glycerol 3-phosphate
Not balanced or not checked.

The same reaction in each source database:
- BiGG MCHD: Coenzyme A + 1,2-ditetradecanoyl-sn-glycerol 3-phosphate = Myristoyl-CoA + 1-tetradecanoyl-sn-glycerol 3-phosphate
